A KEGG ortholog group

Pathways:
Cytokine-cytokine receptor interaction (map04060)
Viral protein interaction with cytokine and cytokine receptor (map04061)
Chemokine signaling pathway (map04062)
NF-kappa B signaling pathway (map04064)

Functional classification:
KEGG Orthology (KO) > Brite Hierarchies > Protein families: signaling and cellular processes > Cytokines and neuropeptides
KEGG Orthology (KO) > Brite Hierarchies > Protein families: signaling and cellular processes > Glycosaminoglycan binding proteins
Cytokines and neuropeptides > Cytokines > Chemokines
Glycosaminoglycan binding proteins > Heparan sulfate / Heparin > Chemokines

The ortholog described above: C-C motif chemokine 13
KEGG ortholog K16595
Symbol: CCL13

Genes in model organisms:
Homo sapiens (human): CCL13

References:
Garcia-Zepeda EA et al. Human monocyte chemoattractant protein (MCP)-4 is a novel CC chemokine with activities on monocytes, eosinophils, and basophils induced in allergic and nonallergic inflammation that signals through the CC chemokine receptors (CCR)-2  and -3. J Immunol 157:5613-26 (1996) PMID:8955214
